MTA2 (metastasis associated 1 family member 2)
Homo sapiens, OmniPath curated transcription factor targets

Targets, with the resources that list them (2):
- CDH1 (cadherin 1): CollecTRI, ExTRI, TRRUST; PMID 20714342
- FSHR (follicle stimulating hormone receptor): CollecTRI, ExTRI, SIGNOR, TRRUST; PMID 23086931
